2-hydroxybenzoyl-CoA (cpd23245) in ModelSEED biochemistry

formula C28H36N7O18P3S, charge -4, mass 887.0; SMILES CC(C)(COP(=O)([O-])OP(=O)([O-])OC[C@H]1O[C@@H](n2cnc3c(N)ncnc32)[C@H](O)[C@@H]1OP(=O)([O-])[O-])[C@@H](O)C(=O)NCCC(=O)NCCSC(=O)c1ccccc1O; InChIKey YTKKDFTVSNSVEE-TYHXJLICSA-J

Synonyms: 2-hydroxybenzoyl-coenzyme A; 3'-phosphonatoadenosine 5'-{3-[(3R)-3-hydroxy-4-{[3-({2-[(2-hydroxybenzoyl)sulfanyl]ethyl}amino)-3-oxopropyl]amino}-2,2-dimethyl-4-oxobutyl] diphosphate}; Salicoyl-CoA; o-hydroxybenzoyl-CoA(4-); o-hydroxybenzoyl-coenzyme A(4-); salicoyl-CoA; salicoyl-CoA tetraanion; salicoyl-CoA(4-)

KEGG C20394; MetaCyc CPD-12112; ChEBI 67148

Formed in:
- CoA + salicylate-adenylate <=> AMP + H+ + 2-hydroxybenzoyl-CoA (rxn22090)
- NADPH + O2 + H+ + Benzoyl-CoA => H2O + NADP + 2-hydroxybenzoyl-CoA (rxn23762)
- Benzoyl-CoA => 2-hydroxybenzoyl-CoA (rxn30802)
- 2-hydroxybenzoyl-CoA [inside] <=> 2-hydroxybenzoyl-CoA [outside] (rxn31898)
- ATP + CoA + SALC <=> PPi + AMP + 2-hydroxybenzoyl-CoA (rxn41961, EC 6.2.1.ak)
- O2 + Benzoyl-CoA + Reduced flavin <=> H2O + H+ + Flavin + 2-hydroxybenzoyl-CoA (rxn57173)
Consumed in:
- H+ + Malonyl-CoA + 2-hydroxybenzoyl-CoA <=> CoA + CO2 + 3-oxomelilotoyl-CoA (rxn21457, EC 2.3.1.-)
- NADH + O2 + H+ + 2-hydroxybenzoyl-CoA => H2O + NAD + gentisyl-CoA (rxn22091, EC 1.14.13.209)
- H2O + 2-hydroxybenzoyl-CoA => CoA + H+ + SALC (rxn23763, EC 3.1.2.-)
- 2-hydroxybenzoyl-CoA => CoA + SALC (rxn30803)
- Malonyl-CoA + 2-hydroxybenzoyl-CoA => 2 CoA + CO2 + 4-Hydroxycoumarin (rxn40060, EC 2.3.1.208)
- Malonyl-CoA + 2-hydroxybenzoyl-CoA => 2 CoA + CO2 + 4-coumarinol (rxn43612, EC 2.3.1.208)